Caption: Synthesis of star‐PEG TzMS prepolymer. (A) Chemical structures of 4‐arm star‐PEG (PEG4) end‐functionalized with TzMS as synthesized in this work (PEG4‐CONH‐TzMS) and as previously reported PEG4‐O‐TzMS variant ref. (B) Synthesis pathway for PEG4‐CONH‐TzMS
Paper: Thiol‐Methylsulfone Crosslinked Hydrogels for Cell Encapsulation: Molecular Scale Modulation of Physiochemical Properties. Hafiz Syed Usama Bin Farrukh, et al. Macromol Biosci. 2026 Feb 24;26(2). PMC12931027, F1
Pathway figure: Synthesis of star‐PEG TzMS prepolymer
